Organism: Homo sapiens
Source: miRTarBase
Content: experimentally tested microRNA to target interactions; genes are those of the organism named

Repressed targets with strong evidence (2):
- ERBB2 (erb-b2 receptor tyrosine kinase 2): Luciferase reporter assay; PMID 24148764
- TGIF2 (TGFB induced factor homeobox 2): Luciferase reporter assay, qRT-PCR, Western blot; PMID 27448300

Weak evidence from HITS-CLIP, PMID 19536157 (4):
FEM1A CRTC1 MFRP HLA-B

Weak evidence from HITS-CLIP, PMID 23313552 (10):
- CCNB1 (cyclin B1)
- CEP104 (centrosomal protein 104)
- COX18 (cytochrome c oxidase assembly factor COX18)
- MAPKAPK5 (MAPK activated protein kinase 5)
- METTL21A (methyltransferase 21A, HSPA lysine)
- OTUD5 (OTU deubiquitinase 5)
- SCNM1 (sodium channel modifier 1)
- TERF2 (telomeric repeat binding factor 2)
- TMPRSS12 (transmembrane serine protease 12)
- ZNF652 (zinc finger protein 652)

Weak evidence from HITS-CLIP, PMID 23824327 (19):
HAUS5 PPTC7 SLC38A7 ARSK CHMP1B RRP36 DSEL CRCP YWHAZ ZNF726 YIPF4 WDR75 TMEM239 TNFAIP8 ANKFY1 MIOX SP110 ENTPD5 MRPS16

Weak evidence from HITS-CLIP, PMID 24906430 (2):
TRIOBP UBLCP1

Weak evidence from HITS-CLIP, PMID 27418678 (4):
FXYD6 ZNF460 NRIP3 GLI2

Weak evidence from Microarray, qRT-PCR, PMID 27144577 (5):
HOOK3, TRIM67, SLC37A1, CACNA1E, TMEM178B

Weak evidence from PAR-CLIP, PMID 20371350 (2):
- CNNM4 (cyclin and CBS domain divalent metal cation transport mediator 4)
- GPR173 (G protein-coupled receptor 173)

Weak evidence from PAR-CLIP, PMID 21572407 (2):
ADM, TNRC18P2

Weak evidence from PAR-CLIP, PMID 22012620 (1):
- CCSAP (centriole, cilia and spindle associated protein)

Weak evidence from PAR-CLIP, PMID 23446348 (11):
- GDI1 (GDP dissociation inhibitor 1)
- LSG1 (large 60S subunit nuclear export GTPase 1)
- NFIB (nuclear factor I B)
- ORAI2 (ORAI calcium release-activated calcium modulator 2)
- SETBP1 (SET binding protein 1)
- SGPL1 (sphingosine-1-phosphate lyase 1)
- SLIT1 (slit guidance ligand 1)
- TMED4 (transmembrane p24 trafficking protein 4)
- VPS8 (VPS8 subunit of CORVET complex)
- ZBTB47 (zinc finger and BTB domain containing 47)
- ZFAND4 (zinc finger AN1-type containing 4)

Weak evidence from PAR-CLIP, PMID 23592263 (42):
ABCC6, ACADL, AGO2, APH1A, ASB16, ATXN7L3B, BBC3, BRPF1, CHST12, CYP4A11, CYP4A22, EFNA1, FOXRED2, FXYD1, HAPSTR1, HCFC1, LCLAT1, LY6E, MEF2D, MEX3A, MRPL12, NFIC, PHF19, PLEKHA3, RICTOR,
RNF121, SF3B3, SH3PXD2A, SIX5, SLC9A3, SNRPD3, SOX12, SPART, TIMCC, TRIM44, TSPAN3, ZBTB7A, ZC3H12B, ZER1, ZNF561, ZNF584, ZNF8

Weak evidence from PAR-CLIP, PMID 24398324 (5):
CREB3L2, RFWD3, GIGYF1, ZBTB22, HOXC6

Weak evidence from PAR-CLIP, PMID 26701625 (48):
- ACACA (acetyl-CoA carboxylase alpha)
- ANKRD52 (ankyrin repeat domain 52)
- AP2M1 (adaptor related protein complex 2 subunit mu 1)
- ARL8A (ARF like GTPase 8A)
- C22orf39 (chromosome 22 open reading frame 39)
- CALM3 (calmodulin 3)
- CASKIN2 (CASK interacting protein 2)
- CD276 (CD276 molecule)
- CDR2L (cerebellar degeneration related protein 2 like)
- CSK (C-terminal Src kinase)
- DDX11 (DEAD/H-box helicase 11)
- DIAPH1 (diaphanous related formin 1)
- ELL (elongation factor for RNA polymerase II)
- FGF19 (fibroblast growth factor 19)
- FZR1 (fizzy and cell division cycle 20 related 1)
- G6PD (glucose-6-phosphate dehydrogenase)
- GINS3 (GINS complex subunit 3)
- HRAS (HRas proto-oncogene, GTPase)
- ITM2C (integral membrane protein 2C)
- KLF13 (KLF transcription factor 13)
- KMT2A (lysine methyltransferase 2A)
- MAFK (MAF bZIP transcription factor K)
- MAP2K3 (mitogen-activated protein kinase kinase 3)
- MIDEAS (mitotic deacetylase associated SANT domain protein)
- NACC1 (nucleus accumbens associated 1)
- NFIX (nuclear factor I X)
- NUDT3 (nudix hydrolase 3)
- PEA15 (proliferation and apoptosis adaptor protein 15)
- POLR2E (RNA polymerase II, I and III subunit E)
- RBCK1 (RANBP2-type and C3HC4-type zinc finger containing 1)
- RHOA (ras homolog family member A)
- RNF185 (ring finger protein 185)
- RNF40 (ring finger protein 40)
- RTL10 (retrotransposon Gag like 10)
- S100A16 (S100 calcium binding protein A16)
- SCAMP4 (secretory carrier membrane protein 4)
- SECISBP2L (SECIS binding protein 2 like)
- SETD1B (SET domain containing 1B, histone lysine methyltransferase)
- SLC7A1 (solute carrier family 7 member 1)
- SPRY4 (sprouty RTK signaling antagonist 4)
- TCF3 (transcription factor 3)
- TMEM54 (transmembrane protein 54)
- TRAF7 (TNF receptor associated factor 7)
- TULP3 (TUB like protein 3)
- WASF2 (WASP family member 2)
- WDR82 (WD repeat domain 82)
- ZNF251 (zinc finger protein 251)
- ZNF764 (zinc finger protein 764)

Weak evidence from PAR-CLIP, PMID 27292025 (9):
CLASP1 ZNF329 IMP4 FAM151B MDM2 ATL2 MDK FUT1 RPL14

microRNA: hsa-miR-541-3p
